Hair cells mechanotransduction channel
Type: complex
Organism: Homo sapiens
Identifier: SIGNOR-C290
Members: TMC2, TMC1, PIEZO1, PIEZO2

Curated causal relations that act on it:
- LHFPL5 (LHFPL tetraspan subfamily member 5 protein) up-regulates the activity of Hair cells mechanotransduction channel (complex) by binding.
  Evidence (PMID 23217710; Mus musculus, inner ear): Here we show that TMHS is an auxiliary subunit of the hair cells mechanotransduction channel. TMHS belongs to the tetraspan family. It binds to PCDH15, controls the assembly of the hair cells mechanotransduction machinery, regulates the properties of their mechanotransduction channels, and is required for adaptation.
- PIEZO1 (Piezo-type mechanosensitive ion channel component 1) is a component of Hair cells mechanotransduction channel (complex).
  Evidence (PMID 23217710; Mus musculus, inner ear): The pore forming subunits of the hair cells mechanotransduction channel still need to be identified, but some candidates have emerged including TMC-1,TMC-2 (Kawashima et al., 2011), Piezo1 and Piezo2 (Coste et al., 2010; Coste et al., 2012).
- PIEZO2 (Piezo-type mechanosensitive ion channel component 2) is a component of Hair cells mechanotransduction channel (complex).
  Evidence (PMID 23217710; Mus musculus, inner ear): The pore forming subunits of the hair cells mechanotransduction channel still need to be identified, but some candidates have emerged including TMC-1,TMC-2 (Kawashima et al., 2011), Piezo1 and Piezo2 (Coste et al., 2010; Coste et al., 2012).
- TMC1 (Transmembrane channel-like protein 1) is a component of Hair cells mechanotransduction channel (complex).
  Evidence (PMID 23217710; Mus musculus, inner ear): The pore forming subunits of the hair cells mechanotransduction channel still need to be identified, but some candidates have emerged including TMC-1,TMC-2 (Kawashima et al., 2011), Piezo1 and Piezo2 (Coste et al., 2010; Coste et al., 2012).
- TMC2 (Transmembrane channel-like protein 2) is a component of Hair cells mechanotransduction channel (complex).
  Evidence (PMID 23217710; Mus musculus, inner ear): The pore forming subunits of the hair cells mechanotransduction channel still need to be identified, but some candidates have emerged including TMC-1,TMC-2 (Kawashima et al., 2011), Piezo1 and Piezo2 (Coste et al., 2010; Coste et al., 2012).